Curated chemical-gene interactions, Comparative Toxicogenomics Database
Organism: Drosophila melanogaster

Interactions in context:
- the compound inhibits the reaction [SODH2 gene mutant form results in increased abundance of Sorbitol] (PMID 32367058)

Effects on cell and tissue processes:
- the compound inhibits the reaction [SODH1 gene mutant form affects locomotory behavior], in Neurons (PMID 32367058)
- the compound inhibits the reaction [SODH2 gene mutant form affects locomotory behavior], in Neurons (PMID 32367058)
- the compound inhibits the reaction [SODH2 gene mutant form results in decreased synapse assembly involved in innervation], in Photoreceptor Cells, Invertebrate, Synapses (PMID 32367058)

Compound: epalrestat (MeSH C038131)
